MNXR195417: Acetoin:NAD+ oxidoreductase

Reaction: NADH + diacetyl + H(+) = ACTN + NAD(+)
Mass and charge balanced.
Compounds:
- NADH (MNXM10; chebi:57945), C21H27N7O14P2, charge -2, SMILES NC(=O)C1=CN([C@@H]2O[C@H](COP(=O)([O-])OP(=O)([O-])OC[C@H]3O[C@@H](N4C=NC5=C4N=CN=C5N)[C@H](O)[C@@H]3O)[C@@H](O)[C@H]2O)C=CC1
- diacetyl (MNXM1467; chebi:16583), C4H6O2, charge 0, SMILES CC(=O)C(C)=O
- H(+) (MNXM1; mnx:PROTON), H, charge 1, SMILES [H+]
- ACTN (MNXM1137655; seedM:cpd00361), C4H8O2, charge 0, SMILES CC(=O)[C@H](C)O
- NAD(+) (MNXM8; chebi:57540), C21H26N7O14P2, charge -1, SMILES NC(=O)C1=CC=C[N+]([C@@H]2O[C@H](COP(=O)([O-])OP(=O)([O-])OC[C@H]3O[C@@H](N4C=NC5=C4N=CN=C5N)[C@H](O)[C@@H]3O)[C@@H](O)[C@H]2O)=C1
EC numbers: 1.1.1.-; 1.1.1.304 (diacetyl reductase [(S)-acetoin forming]); 1.1.1.5 (Transferred entry: 1.1.1.303 and 1.1.1.304)

The same reaction in each source database:
- ModelSEED rxn01685 (Acetoin:NAD+ oxidoreductase; (S)-acetoin dehydrogenase; (S)-acetoin:NAD+ oxidoreductase; R02343; diacetyl reductase; diacetyl reductase (acetoin reductase); diacetyl reductase [(S)-acetoin forming]): NAD + ACTN = NADH + H+ + DTYL
